SEED subsystem: Chitin and N-acetylglucosamine utilization

Subsystem: Chitin and N-acetylglucosamine utilization

This subsystem's description is:

For more information, please check out the description and the additional notes tabs, below

Literature ReferencesIdentification and characterization of the genes for N-acetylglucosamine kinase and N-acetylglucosamine-phosphate deacetylase in the pathogenic fungus Candida albicans. Yamada-Okabe T European journal of biochemistry 2001 Apr11298769
Molecular cloning and characterization of murine and human N-acetylglucosamine kinase. Hinderlich S European journal of biochemistry 2000 Jun10824116
Convergent pathways for utilization of the amino sugars N-acetylglucosamine, N-acetylmannosamine, and N-acetylneuraminic acid by Escherichia coli. Plumbridge J Journal of bacteriology 1999 Jan9864311
Hypothesis: possible role of magnesium and calcium in the development of structure and function of the plasma membrane in mammalian cells and in human diseases. Kummerow FA Journal of the American College of Nutrition 1992 Aug1506603
DiagramFunctional RolesSubsystem SpreadsheetScenarios 

Diagram 'd01' is not a new diagram.


Genome '1116007.3' is not present in this subsystem.

This diagram has been scaled to 65.00%.

Literature:
Identification and characterization of the genes for N-acetylglucosamine kinase and N-acetylglucosamine-phosphate deacetylase in the pathogenic fungus Candida albicans. Yamada-Okabe T European journal of biochemistry 2001 Apr, PMID 11298769
Molecular cloning and characterization of murine and human N-acetylglucosamine kinase. Hinderlich S European journal of biochemistry 2000 Jun, PMID 10824116
Convergent pathways for utilization of the amino sugars N-acetylglucosamine, N-acetylmannosamine, and N-acetylneuraminic acid by Escherichia coli. Plumbridge J Journal of bacteriology 1999 Jan, PMID 9864311
Hypothesis: possible role of magnesium and calcium in the development of structure and function of the plasma membrane in mammalian cells and in human diseases. Kummerow FA Journal of the American College of Nutrition 1992 Aug, PMID 1506603